Biomass and maintenance functions in Escherichia coli S88
Subsystem of iECS88_1305, a genome-scale metabolic model of Escherichia coli S88. It holds 4 reactions and 1 gene.

- 0.000223 10-Formyltetrahydrofolate [cytosol] + 0.000223 2-Demethylmenaquinol 8 [cytosol] + 2.5e-05 [2Fe-2S] iron-sulfur cluster [cytosol] + 0.000248 [4Fe-4S] iron-sulfur cluster [cytosol] + 0.000223 5-Methyltetrahydrofolate [cytosol] + 0.000279 Acetyl-CoA [cytosol] + 0.000223 Adenosylcobalamin [cytosol] + 0.499149 L-Alanine [cytosol] + 0.000223 S-Adenosyl-L-methionine [cytosol] + 0.28742 L-Arginine [cytosol] + 0.234232 L-Asparagine [cytosol] + 0.234232 L-Aspartate [cytosol] + 54.12 ATP [cytosol] + 0.000116 Bis-molybdopterin guanine dinucleotide [cytosol] + 2e-06 Biotin [cytosol] + 0.004952 Calcium [cytosol] + 0.000223 Chorismate [cytosol] + 0.004952 Chloride [cytosol] + 0.002944 Cardiolipin (tetrahexadecanoyl, n-C16:0) [periplasm] + 0.00229 Cardiolipin (tetrahexadec-9-enoyl, n-C16:1) [periplasm] + 0.00118 Cardiolipin (tetraoctadec-11-enoyl, n-C18:1) [periplasm] + 0.000168 CoA [cytosol] + 2.4e-05 Co2+ [cytosol] + 0.008151 Core oligosaccharide lipid A [extracellular space] + 0.129799 CTP [cytosol] + 0.000674 Copper [cytosol] + 0.088988 L-Cysteine [cytosol] + 0.024805 DATP [cytosol] + 0.025612 DCTP [cytosol] + 0.025612 DGTP [cytosol] + 0.024805 DTTP [cytosol] + 0.000223 Enterochelin [cytosol] + 0.000223 FAD [cytosol] + 0.006388 Fe2+ [cytosol] + 0.007428 Iron (Fe3+) [cytosol] + 0.255712 L-Glutamine [cytosol] + 0.255712 L-Glutamate [cytosol] + 0.595297 Glycine [cytosol] + 0.154187 Glycogen [cytosol] + 0.000223 Reduced glutathione [cytosol] + 0.209121 GTP [cytosol] + 48.7529 H2O [cytosol] + 0.000223 Heme O [cytosol] + 0.092056 L-Histidine [cytosol] + 0.282306 L-Isoleucine [cytosol] + 0.18569 Potassium [cytosol] + 0.437778 L-Leucine [cytosol] + 3e-06 Lipoate (protein bound) [cytosol] + 0.333448 L-Lysine [cytosol] + 3.1e-05 Malonyl CoA [cytosol] + 0.149336 L-Methionine [cytosol] + 0.008253 Magnesium [cytosol] + 0.000223 5,10-Methylenetetrahydrofolate [cytosol] + 0.000658 Manganese [cytosol] + 7e-06 Molybdate [cytosol] + 7e-06 Molybdopterin cytosine dinucleotide [cytosol] + 7e-06 Molybdopterin guanine dinucleotide [cytosol] + 0.000223 Menaquinol 8 [cytosol] + 0.001345 Two linked disacharide tripeptide murein units (uncrosslinked, middle of chain) [periplasm] + 0.000605 Two disacharide linked murein units, tripeptide crosslinked tetrapeptide (A2pm->D-ala) (middle of chain) [periplasm] + 0.005381 Two linked disacharide tetrapeptide murein units (uncrosslinked, middle of chain) [periplasm] + 0.005448 Two disacharide linked murein units, tetrapeptide corsslinked tetrapeptide (A2pm->D-ala) (middle of chain) [periplasm] + 0.000673 Three disacharide linked murein units (tetrapeptide crosslinked tetrapeptide (A2pm->D-ala) & tetrapeptide corsslinked tetrapeptide (A2pm->D-ala)) (middle of chain) [periplasm] + 0.001787 NAD+ [cytosol] + 4.5e-05 NADH [cytosol] + 0.000112 NADP+ [cytosol] + 0.000335 NADPH [cytosol] + 0.012379 Ammonium [cytosol] + 0.000307 Nickel [cytosol] + 0.012366 Phosphatidylethanolamine (dihexadecanoyl, n-C16:0) [cytosol] + 0.031798 Phosphatidylethanolamine (dihexadecanoyl, n-C16:0) [periplasm] + 0.009618 Phosphatidylethanolamine (dihexadec-9enoyl, n-C16:1) [cytosol] + 0.024732 Phosphatidylethanolamine (dihexadec-9enoyl, n-C16:1) [periplasm] + 0.004957 Phosphatidylethanolamine (dioctadec-11-enoyl, n-C18:1) [cytosol] + 0.012747 Phosphatidylethanolamine (dioctadec-11-enoyl, n-C18:1) [periplasm] + 0.005707 Phosphatidylglycerol (dihexadecanoyl, n-C16:0) [cytosol] + 0.004892 Phosphatidylglycerol (dihexadecanoyl, n-C16:0) [periplasm] + 0.004439 Phosphatidylglycerol (dihexadec-9-enoyl, n-C16:1) [cytosol] + 0.003805 Phosphatidylglycerol (dihexadec-9-enoyl, n-C16:1) [periplasm] + 0.002288 Phosphatidylglycerol (dioctadec-11-enoyl, n-C18:1) [cytosol] + 0.001961 Phosphatidylglycerol (dioctadec-11-enoyl, n-C18:1) [periplasm] + 0.180021 L-Phenylalanine [cytosol] + 0.000223 Protoheme [cytosol] + 0.214798 L-Proline [cytosol] + 0.03327 Putrescine [cytosol] + 0.000223 Pyridoxal 5'-phosphate [cytosol] + 0.000223 Ubiquinol-8 [cytosol] + 0.000223 Riboflavin [cytosol] + 0.209684 L-Serine [cytosol] + 0.000223 Siroheme [cytosol] + 0.004126 Sulfate [cytosol] + 0.006744 Spermidine [cytosol] + 9.8e-05 Succinyl-CoA [cytosol] + 0.000223 5,6,7,8-Tetrahydrofolate [cytosol] + 0.000223 Thiamine diphosphate [cytosol] + 0.246506 L-Threonine [cytosol] + 0.055234 L-Tryptophan [cytosol] + 0.133993 L-Tyrosine [cytosol] + 5.5e-05 Undecaprenyl diphosphate [cytosol] + 0.140101 UTP [cytosol] + 0.411184 L-Valine [cytosol] + 0.000324 Zinc [cytosol] -> 53.95 ADP [cytosol] + 53.95 H+ [cytosol] + 53.9459 Phosphate [cytosol] + 0.749831 Diphosphate [cytosol]. E. coli biomass objective function (iJO1366) - WT - with 53.95 GAM estimate, no gene assigned.
- 0.000223 10-Formyltetrahydrofolate [cytosol] + 2.6e-05 [2Fe-2S] iron-sulfur cluster [cytosol] + 0.000223 2-Octaprenyl-6-hydroxyphenol [cytosol] + 0.00026 [4Fe-4S] iron-sulfur cluster [cytosol] + 0.513689 L-Alanine [cytosol] + 0.000223 S-Adenosyl-L-methionine [cytosol] + 0.295792 L-Arginine [cytosol] + 0.241055 L-Asparagine [cytosol] + 0.241055 L-Aspartate [cytosol] + 54.1248 ATP [cytosol] + 0.000122 Bis-molybdopterin guanine dinucleotide [cytosol] + 2e-06 Biotin [cytosol] + 0.005205 Calcium [cytosol] + 0.005205 Chloride [cytosol] + 0.000576 CoA [cytosol] + 2.5e-05 Co2+ [cytosol] + 0.133508 CTP [cytosol] + 0.000709 Copper [cytosol] + 0.09158 L-Cysteine [cytosol] + 0.026166 DATP [cytosol] + 0.027017 DCTP [cytosol] + 0.027017 DGTP [cytosol] + 0.026166 DTTP [cytosol] + 0.000223 FAD [cytosol] + 0.006715 Fe2+ [cytosol] + 0.007808 Iron (Fe3+) [cytosol] + 0.26316 L-Glutamine [cytosol] + 0.26316 L-Glutamate [cytosol] + 0.612638 Glycine [cytosol] + 0.215096 GTP [cytosol] + 48.6015 H2O [cytosol] + 0.094738 L-Histidine [cytosol] + 0.290529 L-Isoleucine [cytosol] + 0.195193 Potassium [cytosol] + 0.019456 KDO(2)-lipid IV(A) [extracellular space] + 0.450531 L-Leucine [cytosol] + 0.343161 L-Lysine [cytosol] + 0.153686 L-Methionine [cytosol] + 0.008675 Magnesium [cytosol] + 0.000223 5,10-Methylenetetrahydrofolate [cytosol] + 0.000691 Manganese [cytosol] + 7e-06 Molybdate [cytosol] + 0.013894 Two disacharide linked murein units, pentapeptide crosslinked tetrapeptide (A2pm->D-ala) (middle of chain) [periplasm] + 0.001831 NAD+ [cytosol] + 0.000447 NADP+ [cytosol] + 0.013013 Ammonium [cytosol] + 0.000323 Nickel [cytosol] + 0.017868 Phosphatidylethanolamine (dihexadecanoyl, n-C16:0) [cytosol] + 0.045946 Phosphatidylethanolamine (dihexadecanoyl, n-C16:0) [periplasm] + 0.054154 Phosphatidylethanolamine (dihexadec-9enoyl, n-C16:1) [cytosol] + 0.02106 Phosphatidylethanolamine (dihexadec-9enoyl, n-C16:1) [periplasm] + 0.185265 L-Phenylalanine [cytosol] + 0.000223 Protoheme [cytosol] + 0.221055 L-Proline [cytosol] + 0.000223 Pyridoxal 5'-phosphate [cytosol] + 0.000223 Riboflavin [cytosol] + 0.215792 L-Serine [cytosol] + 0.000223 Siroheme [cytosol] + 0.004338 Sulfate [cytosol] + 0.000223 5,6,7,8-Tetrahydrofolate [cytosol] + 0.000223 Thiamine diphosphate [cytosol] + 0.253687 L-Threonine [cytosol] + 0.056843 L-Tryptophan [cytosol] + 0.137896 L-Tyrosine [cytosol] + 5.5e-05 Undecaprenyl diphosphate [cytosol] + 0.144104 UTP [cytosol] + 0.423162 L-Valine [cytosol] + 0.000341 Zinc [cytosol] -> 53.95 ADP [cytosol] + 53.95 H+ [cytosol] + 53.9457 Phosphate [cytosol] + 0.773903 Diphosphate [cytosol]. E. coli biomass objective function (iJO1366) - core - with 53.95 GAM estimate, no gene assigned.
- ATP + H2O -> ADP + H+ + Phosphate in the cytosol. ATP maintenance requirement (EC 3.6.1.5, 3.6.3.34, 3.6.3.20, 3.6.3.53, 3.6.3.8, 3.6.3.32, 3.6.4.12, 3.6.3.48, 3.6.3.40, 3.6.3.9, 3.6.3.23, 3.6.3.22, 3.6.3.54, 3.6.3.1, 3.6.1.8, 3.6.3.29, 3.6.3.17, 3.6.3.50, 3.6.3.39, 3.6.3.19, 3.6.3.4, 3.6.3.35, 3.6.3.16, 3.6.4.4, 3.6.3.37, 3.6.4.8, 3.6.3.31, 3.6.3.6, 3.6.4.5, 3.6.3.52, 3.6.3.2, 3.6.3.14, 3.6.3.51, 3.6.3.25, 3.6.3.38, 3.6.3.33, 3.6.3.43, 3.6.4.10, 3.6.4.13, 3.6.3.3, 3.6.3.10, 3.6.3.24, 3.6.3.44, 3.6.3.15, 3.6.3.5, 3.6.1.3, 3.6.1.15, 3.6.4.2, 3.6.4.3, 3.6.3.42, 3.6.3.11, 3.6.3.28, 3.6.3.30, 3.6.4.1, 3.6.4.11, 3.6.3.47, 3.6.4.6, 3.6.3.36, 3.6.3.21, 3.6.3.12, 3.6.3.18, 3.6.3.26, 3.6.3.27, 3.6.3.7, 3.6.4.9, 3.6.4.7, 3.6.3.46, 3.6.3.41, 3.6.3.49), no gene assigned.
- ATP + H2O -> ADP + H+ + Phosphate in the cytosol. Nucleoside-triphosphatase (ATP) (EC 3.6.1.5, 3.6.3.34, 3.6.3.20, 3.6.3.53, 3.6.3.8, 3.6.3.32, 3.6.4.12, 3.6.3.48, 3.6.3.40, 3.6.3.9, 3.6.3.23, 3.6.3.22, 3.6.3.54, 3.6.3.1, 3.6.1.8, 3.6.3.29, 3.6.3.17, 3.6.3.50, 3.6.3.39, 3.6.3.19, 3.6.3.4, 3.6.3.35, 3.6.3.16, 3.6.4.4, 3.6.3.37, 3.6.4.8, 3.6.3.31, 3.6.3.6, 3.6.4.5, 3.6.3.52, 3.6.3.2, 3.6.3.14, 3.6.3.51, 3.6.3.25, 3.6.3.38, 3.6.3.33, 3.6.3.43, 3.6.4.10, 3.6.4.13, 3.6.3.3, 3.6.3.10, 3.6.3.24, 3.6.3.44, 3.6.3.15, 3.6.3.5, 3.6.1.3, 3.6.1.15, 3.6.4.2, 3.6.4.3, 3.6.3.42, 3.6.3.11, 3.6.3.28, 3.6.3.30, 3.6.4.1, 3.6.4.11, 3.6.3.47, 3.6.4.6, 3.6.3.36, 3.6.3.21, 3.6.3.12, 3.6.3.18, 3.6.3.26, 3.6.3.27, 3.6.3.7, 3.6.4.9, 3.6.4.7, 3.6.3.46, 3.6.3.41, 3.6.3.49), encoded by rsgA [ECS88_4749].